# LysR family transcriptional regulator, repressor for citA
KEGG ortholog K19242
Symbol: citR

## Functional classification
* KEGG Orthology (KO) > Brite Hierarchies > Protein families: genetic information processing > Transcription factors
* Transcription factors > Prokaryotic type > Helix-turn-helix > LysR family

## Genes in model organisms
* Bacillus subtilis subsp. subtilis 168: citR

## Cross-references
* COG: COG0583

## References
* Jin S and Sonenshein AL. Transcriptional regulation of Bacillus subtilis citrate synthase genes. J Bacteriol 176:4680-90 (1994) PMID:8045899
